GalR regulon
Bacteroides thetaiotaomicron VPI-5482, RegPrecise 3

Biological process: Galactose utilization
Effector: Galactose
Regulator family: GntR/Others
Regulator locus tag: BT2096
Regulog: GalR - Bacteroidaceae
Regulator type: Transcription factor
Size: 2 genes in 2 operons
Method: comparative genomics reconstruction; positions are relative to the first gene's start codon

Regulated operons:
- galR. Site: ACTAGTACGAACTGGTC at -93 (score 6). Genes: galR (BT2096): Transcriptional regulator, GntR family.
- COG3533. Site: ACTGGTACGGAGTGGTA at -125 (score 5.5). Genes: COG3533 (BT2097): Six-hairpin glycosidase-like, COG3533 family.
